Fatty acid biosynthesis in Albidiferax ferrireducens (strain ATCC BAA-621 / DSM 15236 / T118) (Rhodoferax ferrireducens)

Class: Lipid metabolism

Member: Acyl carrier protein, gene acpP (Rfer_1733), UniProt Q21XP1
  Location: Cytoplasm
  Function: Carrier of the growing fatty acid chain in fatty acid biosynthesis.
  Evidence for the pathway: by sequence model
Member: Beta-ketoacyl-[acyl-carrier-protein] synthase III, gene fabH (Rfer_1730), UniProt Q21XP4, EC 2.3.1.180
  malonyl-[ACP] + acetyl-CoA + H(+) = 3-oxobutanoyl-[ACP] + CO2 + CoA [RHEA:12080]
  Location: Cytoplasm
  Evidence for the pathway: by sequence model
